Candidate Homo sapiens genes, from OCR of the figure and alias matching: IGF1, MTOR, STAT3, ARG1, SMAD3
Candidate Mus musculus genes, from OCR of the figure and alias matching: Mtor, Stat3, Arg1, Smad3

Caption: The insulin/IGF-1-induced STAT3 pathway in co-operation with SMAD3 and NF-κB signaling promotes the activation of immunosuppressive cells. These transcription factors induce the expression of several immunosuppressive factors, e.g., immunosuppressive cytokines (IL-10 and TGF-β), enzymes catabolizing amino acids to inhibit cellular proliferation (ARG1 and IDO), reactive oxygen and nitrogen species (ROS, RNS), immune checkpoint proteins (PD-1, PD-L1), and inducible nitric oxide synthase (iNOS). These factors enhance the immunosuppressive phenotype of the immune network including MDSC, Treg, M2/M2c macrophages, NKreg, and DCreg cells. ARG1 arginase 1, DCreg regulatory dendritic cell, IDO indoleamine 2,3-dioxygenase, IL-10 interleukin-10, iNOS inducible nitric oxide synthase, M2/M2c macrophage M2/M2c phenotype, MDSC myeloid-derived suppressor cell, NKreg regulatory natural killer phenotype, PD-1/PD-L1 programmed death-1/programmed death-ligand 1, PRR pattern recognition receptor, ROS reactive oxygen species, RNS reactive nitrogen species, SMAD3 mothers against decapentaplegic homolog 3, TGF-β transforming growth factor-β, TLR toll-like receptor, Treg regulative T cell phenotype; others are as in Fig.
Paper: Insulin/IGF-1 signaling promotes immunosuppression via the STAT3 pathway: impact on the aging process and age-related diseases. Antero Salminen, et al. Inflamm Res. 2021;70(10-12):1043-1061. PMC8572812, F2
Pathway figure: Insulin/IGF-1 signaling promotes immunosuppression via the STAT3 pathway: impact on the aging process and age-related diseases
